Type: natural product

Targets:
- methyltransferase 3, N6-adenosine-methyltransferase complex catalytic subunit [METTL3] (inhibitor, inhibition; human; PMID 39136667)
- nicotinic acetylcholine receptor α4 subunit [CHRNA4] (agonist; pKi 8.3; human; PMID 22243960)

Ligand: lobeline